MED14 (mediator complex subunit 14)
Signalling relations curated in SPIKE. Organism: Homo sapiens.

Upstream: ATR regulates (effect not stated) MED14 by phosphorylation. QIN [Mu 2007, PMID 17478428]
Downstream: MED14 activates (+) ISGF3 by physical interaction, acting on STAT2 [Lau 2003, PMID 12509459]
Interacts with: ABL1 [PMID 17474147]; CDK19 (Y2H) [PMID 17145710]; MED11 (Y2H) [PMID 17145710]; STAT2 (IP) [PMID 12509459]; MED22 (Y2H) [PMID 17145710]; MED1 (Y2H) [PMID 17145710]; ESR2 [PMID 11867769]; MED21 (Y2H) [PMID 17145710]; MED4 (Y2H) [PMID 17145710]; MED8 (Y2H) [PMID 17145710]; HNF4A [PMID 12089346, 12101254]; MED19 (Y2H) [PMID 17145710]; SLK [PMID 17474147]; MED24 (Y2H) [PMID 17145710]; MED16 (Y2H) [PMID 17145710]; MED7 (Y2H) [PMID 17145710]; MED27 (Y2H) [PMID 17145710]; MED26 (Y2H) [PMID 17145710]; MED17 (Y2H) [PMID 17145710]; MED23 (Y2H) [PMID 17145710]; MED6 (Y2H) [PMID 17145710]; GRB2 [PMID 17474147]; AR (IP) [PMID 16713569]; MED10 (Y2H) [PMID 17145710]; MED31 (Y2H) [PMID 17145710]
Interacts with: MED15 (Y2H) [PMID 17145710]; MED18 (Y2H) [PMID 17145710]; FYN [PMID 17474147]; MED20 (Y2H) [PMID 17145710]; MED29 (Y2H) [PMID 17145710]; NCK1 [PMID 17474147]; MED9 (Y2H) [PMID 17145710]; MTTP [PMID 17474147]; MED30 (Y2H) [PMID 17145710]